Left side:
- octanoyl-CoA [octanoyl-CoA(4−)]: CHEBI:57386; formula C29H46N7O17P3S, charge -4; SMILES CCCCCCCC(=O)SCCNC(=O)CCNC(=O)[C@H](O)C(C)(C)COP(=O)([O-])OP(=O)([O-])OC[C@H]1O[C@@H](n2cnc3c(N)ncnc32)[C@H](O)[C@@H]1OP(=O)([O-])[O-]
- oxidized [electron-transfer flavoprotein]: GENERIC:10685; reactive part FAD (CHEBI:57692)
- H(+) [hydron]: CHEBI:15378; formula H, charge 1; SMILES [H+]
Right side:
- (2E)-octenoyl-CoA [trans-oct-2-enoyl-CoA(4−)]: CHEBI:62242; formula C29H44N7O17P3S, charge -4; SMILES CCCCC/C=C/C(=O)SCCNC(=O)CCNC(=O)[C@H](O)C(C)(C)COP(=O)([O-])OP(=O)([O-])OC[C@H]1O[C@@H](n2cnc3c(N)ncnc32)[C@H](O)[C@@H]1OP(=O)([O-])[O-]
- reduced [electron-transfer flavoprotein]: GENERIC:10686; reactive part FADH2 (CHEBI:58307)
Reaction SMILES (left to right): CCCCCCCC(=O)SCCNC(=O)CCNC(=O)[C@H](O)C(C)(C)COP(=O)([O-])OP(=O)([O-])OC[C@H]1O[C@@H](N2C=NC3=C2N=CN=C3N)[C@H](O)[C@@H]1OP(=O)([O-])[O-].CC1=CC2=C(C=C1C)N(C[C@H](O)[C@H](O)[C@H](O)COP(=O)([O-])OP(=O)([O-])OC[C@H]1O[C@@H](N3C=NC4=C3N=CN=C4N)[C@H](O)[C@@H]1O)C1=NC(=O)[N-]C(=O)C1=N2.[H+]>>CCCCC/C=C/C(=O)SCCNC(=O)CCNC(=O)[C@H](O)C(C)(C)COP(=O)([O-])OP(=O)([O-])OC[C@H]1O[C@@H](N2C=NC3=C2N=CN=C3N)[C@H](O)[C@@H]1OP(=O)([O-])[O-].CC1=CC2=C(C=C1C)N(C[C@H](O)[C@H](O)[C@H](O)COP(=O)([O-])OP(=O)([O-])OC[C@H]1O[C@@H](N3C=NC4=C3N=CN=C4N)[C@H](O)[C@@H]1O)C1=C(N2)C(=O)NC(=O)N1
Status: approved, chemically balanced.

Enzymes curated in Swiss-Prot (12 proteins, 7 organisms):
- Homo sapiens (Human): ACADM, Medium-chain specific acyl-CoA dehydrogenase, mitochondrial (P11310; physiological direction left-to-right; experimental; PMID:1970566, PMID:21237683, PMID:8823175); ACADL, Long-chain specific acyl-CoA dehydrogenase, mitochondrial (P28330; physiological direction left-to-right; experimental; PMID:21237683, PMID:8155643, PMID:8823175)
- Mus musculus (Mouse): Acadm, Medium-chain specific acyl-CoA dehydrogenase, mitochondrial (P45952; physiological direction left-to-right; experimental; PMID:16121256); Acadl, Long-chain specific acyl-CoA dehydrogenase, mitochondrial (P51174; physiological direction left-to-right; by similarity)
- Rattus norvegicus (Rat): Acadm, Medium-chain specific acyl-CoA dehydrogenase, mitochondrial (P08503; physiological direction left-to-right; experimental; PMID:3968063); Acadl, Long-chain specific acyl-CoA dehydrogenase, mitochondrial (P15650; physiological direction left-to-right; experimental; PMID:3968063)
- Sus scrofa (Pig): ACADM, Medium-chain specific acyl-CoA dehydrogenase, mitochondrial (P41367; physiological direction left-to-right; experimental; PMID:3233192); ACADL, Long-chain specific acyl-CoA dehydrogenase, mitochondrial (P79274; physiological direction left-to-right; by similarity)
- Bos taurus (Bovine): ACADM, Medium-chain specific acyl-CoA dehydrogenase, mitochondrial (Q3SZB4; physiological direction left-to-right; by similarity)
- Macaca fascicularis (Crab-eating macaque) (Cynomolgus monkey): ACADL, Long-chain specific acyl-CoA dehydrogenase, mitochondrial (Q60HI0; physiological direction left-to-right; by similarity); ACADM, Medium-chain specific acyl-CoA dehydrogenase, mitochondrial (Q8HXY8; physiological direction left-to-right; by similarity)
- Pan troglodytes (Chimpanzee): ACADM, Medium-chain specific acyl-CoA dehydrogenase, mitochondrial (A5A6I0; physiological direction left-to-right; by similarity)

Literature: PMID:8155643, PMID:16020546, PMID:8823175, PMID:21237683, PMID:7698750

These participants make up RHEA:48180: octanoyl-CoA + oxidized [electron-transfer flavoprotein] + H(+) = (2E)-octenoyl-CoA + reduced [electron-transfer flavoprotein]
Gene Ontology function: GO:0070991 medium-chain fatty acyl-CoA dehydrogenase activity
Specific form of: a medium-chain 2,3-saturated fatty acyl-CoA + oxidized [electron-transfer flavoprotein] + H(+) = a medium-chain (2E)-enoyl-CoA + reduced [electron-transfer flavoprotein] (RHEA:14477)
